MNXR107007: cholesteryl-beta-D-glucoside glucohydrolase

Reaction: D-glucose (MNXM1364061) + cholesterol (MNXM726122) = cholesteryl 3-beta-D-glucoside (MNXM735338) + H2O (WATER)
Mass and charge balanced.
EC numbers: 3.2.1.104 (steryl-beta-glucosidase)

The same reaction in each source database:
- KEGG R01460 (cholesteryl-beta-D-glucoside glucohydrolase): Cholesteryl-beta-D-glucoside + H2O <=> Cholesterol + D-Glucose
- MetaCyc STERYL-BETA-GLUCOSIDASE-RXN: cholesteryl-beta-D-glucoside + H2O => cholesterol + D-glucopyranose
- Rhea 11956: cholesteryl 3-beta-D-glucoside + H2O = cholesterol + D-glucose
- ModelSEED rxn01065 (Cholesteryl-beta-D-glucoside glucohydrolase; R01460): H2O + Cholesteryl-beta-D-glucoside = D-Glucose + Cholesterol
